Text mining of the figure suggests these Homo sapiens genes: AKT1, AKT2, IKBKE, NFKB1, AKT3, SRC, NCOA1

Caption: Putative inhibitory pathway of HQ-mediated anti-cancer activity. ↑ (ateneo blue): stimulation; ↓ (blue): inhibition; T (red): suppression of target biological responses.
Paper: Hydroquinone Exhibits In Vitro and In Vivo Anti-Cancer Activity in Cancer Cells and Mice. Se Eun Byeon, et al. Int J Mol Sci. 2018 Mar;19(3):903. PMC5877764, F7
Pathway figure: Putative inhibitory pathway of HQ-mediated anti-cancer activity
